Organism: Rattus norvegicus
Source: miRTarBase
Content: experimentally tested microRNA to target interactions; genes are those of the organism named

Repressed targets with strong evidence (5):
- Mapk4 (mitogen-activated protein kinase 4): Luciferase reporter assay, Western blotting, qRT-PCR, in vitro cullelar assays, Immunofluorescence, ELISA (site AUCCUGGACCUGUCGCACUGGAA); PMID 35722355
- Ikbkb (inhibitor of nuclear factor kappa B kinase subunit beta): Luciferase reporter assay, qRT-PCR, Western blot; PMID 27693495
- Ube2i (ubiquitin-conjugating enzyme E2I): Luciferase reporter assay (site GGCAAACTCTGGCTGGAACTGGG, TGTAAATAGGACTGTGTACAGGG); PMID 20965886
- Ube2g1 (ubiquitin-conjugating enzyme E2G 1): Luciferase reporter assay (site GGCAAACTCTGGCTGGAACTGGG); PMID 20965886
- Tlr4 (toll-like receptor 4): qRT-PCR, Western blot; PMID 26419931

microRNA: rno-miR-199a-5p
